Curated chemical-gene interactions, Comparative Toxicogenomics Database
Organism: Rattus norvegicus

The compound results in increased expression of mRNA:
- Cdc42ep3, Cyp51, Dhcr7, Fdft1, Hmgcr, Hsd17b7, Idi1, Lhx1, Msmo1, Nsdhl, Rarb, Sc5d, Sec61a2, Sqle, Stard4 (PMID 28263823)
- Bax, Casp3 (PMID 34519103)

The compound results in decreased activity of protein:
- Cat, Gpx1, Sod1 (PMID 28679351)
- Hsd3b2 (PMID 36965607)
- Star (PMID 34519103)

The compound results in increased activity of protein:
- Alpl, Got1, Gpt, Ldha (PMID 28679351)

The compound results in decreased expression of mRNA:
- Abca1, Arrdc4, Txnip (PMID 28263823)

The compound results in decreased expression of protein:
- Fshb, Lhb (PMID 34519103)

The compound results in increased expression of protein:
- Mki67 (PMID 34519103)

Interactions in context:
- [dichlorfop-methyl co-treated with the compound] results in decreased activity of ACHE protein (PMID 25419412)
- Quercetin inhibits the reaction [the compound results in increased activity of ALPL protein] (PMID 28679351)
- ginger extract inhibits the reaction [the compound results in increased expression of BAX mRNA] (PMID 34519103)
- ginger extract inhibits the reaction [the compound results in increased expression of CASP3 mRNA] (PMID 34519103)
- Quercetin inhibits the reaction [the compound results in decreased activity of CAT protein] (PMID 28679351)
- Quercetin inhibits the reaction [the compound results in increased activity of GOT1 protein] (PMID 28679351)
- Quercetin inhibits the reaction [the compound results in increased activity of GPT protein] (PMID 28679351)
- Quercetin inhibits the reaction [the compound results in decreased activity of GPX1 protein] (PMID 28679351)
- Quercetin inhibits the reaction [the compound results in increased activity of LDHA protein] (PMID 28679351)
- ginger extract inhibits the reaction [the compound results in increased expression of MKI67 protein] (PMID 34519103)
- Quercetin inhibits the reaction [the compound results in decreased activity of SOD1 protein] (PMID 28679351)

Effects on cell and tissue processes:
- the compound affects creatinine metabolic process, in Plasma (PMID 25419412)
- the compound results in increased DNA catabolic process, endonucleolytic, in Testis (PMID 34519103)
- ginger extract inhibits the reaction [the compound results in increased DNA catabolic process, endonucleolytic], in Testis (PMID 34519103)
- the compound results in decreased erythrocyte homeostasis, in Blood (PMID 28679351)
- Quercetin inhibits the reaction [the compound results in decreased erythrocyte homeostasis], in Blood (PMID 28679351)
- the compound results in decreased estradiol 17-beta-dehydrogenase activity, in Testis (PMID 34519103)
- the compound results in increased glutathione peroxidase activity, in Testis (PMID 34519103)
- the compound results in increased lipid catabolic process, in Blood (PMID 28679351)
- Quercetin inhibits the reaction [the compound results in increased lipid catabolic process], in Blood (PMID 28679351)
- the compound results in increased necrotic cell death, in Liver (PMID 28679351)
- Quercetin inhibits the reaction [the compound results in increased necrotic cell death], in Liver (PMID 28679351)
- the compound results in decreased neural tube closure, in Embryo, Mammalian (PMID 28263823)
- the compound results in decreased optic cup morphogenesis involved in camera-type eye development, in Embryo, Mammalian (PMID 28263823)
- the compound results in decreased pharyngeal system development, in Embryo, Mammalian (PMID 28263823)
- [dichlorfop-methyl co-treated with the compound] results in decreased regulation of cholesterol biosynthetic process, in Plasma (PMID 25419412)
- the compound affects regulation of thyroid hormone generation, in Plasma (PMID 25419412)
- the compound results in decreased spermatogenesis, in Spermatozoa (PMID 34519103)
- the compound results in decreased sperm motility, in Spermatozoa (PMID 34519103)
- the compound affects testosterone biosynthetic process, in Serum (PMID 34519103)
- [the compound affects testosterone biosynthetic process] which results in decreased abundance of Testosterone, in Serum (PMID 34519103)

Compound: difenoconazole (MeSH C115058)
